Peptidoglycan biosynthesis in Rickettsia typhi (strain ATCC VR-144 / Wilmington)

Class: Cell wall biogenesis

Member: D-alanine--D-alanine ligase, gene ddl (RT0241), UniProt Q68XC0, EC 6.3.2.4
  2 D-alanine + ATP = D-alanyl-D-alanine + ADP + phosphate + H(+) [RHEA:11224]
  Cofactors: Mg(2+), Mn(2+)
  Location: Cytoplasm
  Evidence for the pathway: by sequence model
Member: Phospho-N-acetylmuramoyl-pentapeptide-transferase, gene mraY (RT0583), UniProt Q9AKD8, EC 2.7.8.13
  UDP-N-acetyl-alpha-D-muramoyl-L-alanyl-gamma-D-glutamyl-meso-2,6-diaminopimeloyl-D-alanyl-D-alanine + di-trans,octa-cis-undecaprenyl phosphate = di-trans,octa-cis-undecaprenyl diphospho-N-acetyl-alpha-D-muramoyl-L-alanyl-D-glutamyl-meso-2,6-diaminopimeloyl-D-alanyl-D-alanine + UMP [RHEA:28386]
  Cofactors: Mg(2+)
  Location: Cell inner membrane; Multi-pass membrane protein
  Function: Catalyzes the initial step of the lipid cycle reactions in the biosynthesis of the cell wall peptidoglycan: transfers peptidoglycan precursor phospho-MurNAc-pentapeptide from UDP-MurNAc-pentapeptide onto the lipid carrier undecaprenyl phosphate, yielding undecaprenyl-pyrophosphoryl-MurNAc-pentapeptide, known as lipid I.
  Evidence for the pathway: by sequence model
Member: Penicillin-binding protein 1A, gene mrcA (RT0794), UniProt Q68VU2, EC 2.4.99.28, 3.4.16.4
  [GlcNAc-(1->4)-Mur2Ac(oyl-L-Ala-gamma-D-Glu-L-Lys-D-Ala-D-Ala)](n)-di-trans,octa-cis-undecaprenyl diphosphate + beta-D-GlcNAc-(1->4)-Mur2Ac(oyl-L-Ala-gamma-D-Glu-L-Lys-D-Ala-D-Ala)-di-trans,octa-cis-undecaprenyl diphosphate = [GlcNAc-(1->4)-Mur2Ac(oyl-L-Ala-gamma-D-Glu-L-Lys-D-Ala-D-Ala)](n+1)-di-trans,octa-cis-undecaprenyl diphosphate + di-trans,octa-cis-undecaprenyl diphosphate + H(+) [RHEA:23708]
  Preferential cleavage: (Ac)2-L-Lys-D-Ala-|-D-Ala. Also transpeptidation of peptidyl-alanyl moieties that are N-acyl substituents of D-alanine.
  Location: Cell inner membrane; Single-pass type II membrane protein
Member: UDP-N-acetylglucosamine 1-carboxyvinyltransferase, gene murA (RT0568), UniProt Q68WF7, EC 2.5.1.7
  phosphoenolpyruvate + UDP-N-acetyl-alpha-D-glucosamine = UDP-N-acetyl-3-O-(1-carboxyvinyl)-alpha-D-glucosamine + phosphate [RHEA:18681]
  Location: Cytoplasm
  Evidence for the pathway: by sequence model
Member: UDP-N-acetylenolpyruvoylglucosamine reductase, gene murB (RT0240), UniProt Q68XC1, EC 1.3.1.98
  UDP-N-acetyl-alpha-D-muramate + NADP(+) = UDP-N-acetyl-3-O-(1-carboxyvinyl)-alpha-D-glucosamine + NADPH + H(+) [RHEA:12248]
  Cofactors: FAD
  Location: Cytoplasm
  Evidence for the pathway: by sequence model
Member: UDP-N-acetylmuramate--L-alanine ligase, gene murC (RT0239), UniProt Q68XC2, EC 6.3.2.8
  UDP-N-acetyl-alpha-D-muramate + L-alanine + ATP = UDP-N-acetyl-alpha-D-muramoyl-L-alanine + ADP + phosphate + H(+) [RHEA:23372]
  Location: Cytoplasm
  Function: Cell wall formation.
  Evidence for the pathway: by sequence model
Member: UDP-N-acetylmuramoylalanine--D-glutamate ligase, gene murD (RT0396), UniProt Q68WW9, EC 6.3.2.9
  UDP-N-acetyl-alpha-D-muramoyl-L-alanine + D-glutamate + ATP = UDP-N-acetyl-alpha-D-muramoyl-L-alanyl-D-glutamate + ADP + phosphate + H(+) [RHEA:16429]
  Location: Cytoplasm
  Function: Cell wall formation. Catalyzes the addition of glutamate to the nucleotide precursor UDP-N-acetylmuramoyl-L-alanine (UMA).
  Evidence for the pathway: by sequence model
Member: UDP-N-acetylmuramoyl-L-alanyl-D-glutamate--2,6-diaminopimelate ligase, gene murE (RT0585), UniProt Q68WE2, EC 6.3.2.13
  UDP-N-acetyl-alpha-D-muramoyl-L-alanyl-D-glutamate + meso-2,6-diaminopimelate + ATP = UDP-N-acetyl-alpha-D-muramoyl-L-alanyl-gamma-D-glutamyl-meso-2,6-diaminopimelate + ADP + phosphate + H(+) [RHEA:23676]
  Cofactors: Mg(2+)
  Location: Cytoplasm
  Evidence for the pathway: by sequence model
Member: UDP-N-acetylglucosamine--N-acetylmuramyl-(pentapeptide) pyrophosphoryl-undecaprenol N-acetylglucosamine transferase, gene murG (RT0398), UniProt Q68WW7, EC 2.4.1.227
  di-trans,octa-cis-undecaprenyl diphospho-N-acetyl-alpha-D-muramoyl-L-alanyl-D-glutamyl-meso-2,6-diaminopimeloyl-D-alanyl-D-alanine + UDP-N-acetyl-alpha-D-glucosamine = di-trans,octa-cis-undecaprenyl diphospho-[N-acetyl-alpha-D-glucosaminyl-(1->4)]-N-acetyl-alpha-D-muramoyl-L-alanyl-D-glutamyl-meso-2,6-diaminopimeloyl-D-alanyl-D-alanine + UDP + H(+) [RHEA:31227]
  Location: Cell inner membrane; Peripheral membrane protein; Cytoplasmic side
  Evidence for the pathway: by sequence model
